SynGO synapse annotation of Ptprd
Organism: Mus musculus
Type: Gene Ontology causal activity model
Rationale: Fig.6 The ECD of IL-1RAcP and IL-1RAcPb bind the PTPδ ECD Fig.9 PTPδ induces postsynaptic differentiation through IL-1RAcPb (shown with PTPδA3-ECD-Fc beads on neurons of wild-type (Il1rap+/+) and IL-1RAcP knock-out (Il1rap-/-) mice). Experimental description: - Overexpressed PTPδ is of mouse species; "The entire coding sequences of mouse IL1RAPL1, IL-1R type 1 (IL-1R1), N-cadherin, neuroligin (NLGN) 1, PTPδ, PTPδA6..." (traced back to PMID:21940441) - Cells are of mouse species: "Cell cultures, transfection, and coculture assay. Primary cortical cultures were prepared from mice at postnatal day 0 (P0) essentially as described previously"

Annotated activities:
1. activity of Ptprd [cell-based assay, confocal microscopy, direct assay, over expression analysis: PMID 22357843]
   part of: regulation of postsynaptic density assembly (occurs in glutamatergic synapse (part of cerebral cortex)) [PMID 22357843]

Gene products: Ptprd